A model of poly(A) tail dynamics after DNA damage
Nuclear deadenylation/polyadenylation factors regulate 3′ processing in response to DNA damage. Murat A Cevher, et al. EMBO J. 2010 May 19;29(10):1674-1687. PMC2876964, F8

A model of poly(A) tail dynamics after DNA damage. In the absence of DNA damage treatment, CBP80 binds to nuclear PARN, inhibiting its deadenylase activity. Under those conditions, CBC also enhances the polyadenylation of pre-mRNAs by increasing the stability of the RNA/CstF complex. As a result of these functional interactions, polyadenylation takes place and normal levels of total mRNA are observed. After exposure to UV treatment, the elongating RNAP II–CstF holoenzyme complex stalls at the sites of damage. A BRCA1/BARD1-containing complex is recruited to sites of repair, inhibiting RNAP II and the associated polyadenylation machinery by ubiquitination followed by degradation of the RNAP IIO. Under those conditions, the CBP80 protein dissociates from PARN, allowing binding of PARN to the CstF-50/BARD1 complex. As a result of these functional interactions, polyadenylation is inhibited and a 5′-cap-dependent deadenylation decay pathway is activated, generating the observed decrease in the levels of total mRNA. Given that CstF-50 can functionally interact with all the elements of this model, we propose an important role for this protein in the transcription-coupled DNA damage response.
